A KEGG ortholog group

## Pathways
- Non-homologous end-joining (map03450)
- Primary immunodeficiency (map05340)

## Diseases
- T-B-Severe combined immunodeficiency (H00092)
- Omenn syndrome (H02554)

## Functional classification
- KEGG Orthology (KO) > Brite Hierarchies > Protein families: genetic information processing > DNA repair and recombination proteins
- DNA repair and recombination proteins > Eukaryotic type > DSBR (double strand breaks repair) > NHEJ (non-homologous end-joining) > Other NHEJ factors

Name of this ortholog: DNA cross-link repair 1C protein
KEGG ortholog K10887
Symbol: DCLRE1C, ARTEMIS, SCIDA
EC: 3.1.-.-

## Genes in model organisms
- Homo sapiens (human): DCLRE1C
- Mus musculus (house mouse): Dclre1c
- Rattus norvegicus (rat): Dclre1c
- Danio rerio (zebrafish): dclre1c

## References
- Yan Y et al. The multifunctional SNM1 gene family: not just nucleases. Future Oncol 6:1015-29 (2010) doi:10.2217/fon.10.47
- Ma Y et al. The Artemis:DNA-PKcs endonuclease cleaves DNA loops, flaps, and gaps. DNA Repair (Amst) 4:845-51 (2005) doi:10.1016/j.dnarep.2005.04.013
